Reaction: 4-(4-deoxy-alpha-D-galact-4-enuronosyl)-D-galacturonate lyase
KEGG reaction R04382

Equation:
4-(4-Deoxy-alpha-D-gluc-4-enuronosyl)-D-galacturonate <=> 2 5-Dehydro-4-deoxy-D-glucuronate

Compounds:
  5-Dehydro-4-deoxy-D-glucuronate (C04053, C6H8O6)
  4-(4-Deoxy-alpha-D-gluc-4-enuronosyl)-D-galacturonate (C06118, C12H16O12)

Substrate-product pairs:
  5-Dehydro-4-deoxy-D-glucuronate / 4-(4-Deoxy-alpha-D-gluc-4-enuronosyl)-D-galacturonate (RC02124)
  5-Dehydro-4-deoxy-D-glucuronate / 4-(4-Deoxy-alpha-D-gluc-4-enuronosyl)-D-galacturonate (RC02427)

Pathways:
  Pentose and glucuronate interconversions (map00040)
  Metabolic pathways (map01100)
  Microbial metabolism in diverse environments (map01120)

Enzymes:
  oligogalacturonide lyase (EC 4.2.2.6)

Orthologs:
  oligogalacturonide lyase (ogl, K01730)

Comment:
  Same as: R06249

Cross-references:
  RHEA: 20272

References:
  Moran F et al. Oligogalacturonide trans-eliminase of Erwinia carotovora. Arch Biochem Biophys 125:734-41 (1968) PMID:5671040
